ATR-HDAC2-CHD4 complex

Organism: Homo sapiens

Subunits
Serine/threonine-protein kinase ATR (ATR, UniProt Q13535), EC 2.7.11.1. Serine/threonine protein kinase which activates checkpoint signaling upon genotoxic stresses such as ionizing radiation (IR), ultraviolet light (UV), or DNA replication stalling, thereby acting as a DNA damage sensor. Recognizes the substrate consensus sequence [ST]-Q. Phosphorylates BRCA1, CHEK1, MCM2, RAD17, RPA2, SMC1 and TP53/p53, which collectively inhibit DNA replication and mitosis and promote DNA repair, recombination and apoptosis. Phosphorylates 'Ser-139' of histone variant H2AX/H2AFX at sites of DNA damage, thereby regulating DNA damage response mechanism. Required for FANCD2 ubiquitination. Critical for maintenance of fragile site stability and efficient regulation of centrosome duplication
Chromodomain-helicase-DNA-binding protein 4 (CHD4, UniProt Q14839), EC 3.6.4.12. Component of the histone deacetylase NuRD complex which participates in the remodeling of chromatin by deacetylating histones.
Histone deacetylase 2 (HDAC2, UniProt Q92769), EC 3.5.1.98. Forms transcriptional repressor complexes by associating with MAD, SIN3, YY1 and N-COR. Interacts in the late S-phase of DNA-replication with DNMT1 in the other transcriptional repressor complex composed of DNMT1, DMAP1, PCNA, CAF1. Deacetylates TSHZ3 and regulates its transcriptional repressor activity